Model proposed to explain why BDNF fails to regulate local translation in the hippocampus of Ts1Cje mice
An Increase in Basal BDNF Provokes Hyperactivation of the Akt-Mammalian Target of Rapamycin Pathway and Deregulation of Local Dendritic Translation in a Mouse Model of Down's Syndrome. José Antonio Troca-Marín, et al. J Neurosci. 2011 Jun 29;31(26):9445-9455. PMC6623175, Figure 9

Model proposed to explain why BDNF fails to regulate local translation in the hippocampus of Ts1Cje mice. Dendritic release of pro-BDNF and BDNF is increased in Ts1Cje hippocampal neurons (1). pro-BDNF is converted to mature BDNF extracellularly by tPA/plasmin, MMP-7 and other extracellular proteases () (2). BDNF acts presynaptically at TrkB receptors (3) to enhance glutamate release (4) (; ). BDNF acts postsynaptically at TrkB receptors (5), promoting the phosphorylation of NMDAR subunits (6) (; ), increasing the probability of NMDA channel opening (; ) and, hence, increasing excitatory activity. Exacerbated glutamatergic activity provokes increased dendritic release of pro-BDNF and BDNF (7) (; ). BDNF binding to postsynaptic TrkB receptors (5) also results in hyperactivation of the PI3K–Akt–mTOR signaling cascade (8), leading to increased local translation of dendritic mRNAs (9) like GluR1(which contributes to the increase in postsynaptic excitatory activity) and NMDAR1 (). Increased NMDAR-mediated neuronal activity in Ts1Cje hippocampal neurons also enhances CPEB1-mediated local translation of dendritic mRNAs such as DSCAM (10) (). As BDNF mRNA is localized to dendrites (; ), and its expression is regulated by CPEB1 () and a PI3K-dependent pathway (), its local dendritic translation may also increase in trisomic mice, contributing to the overexpression of BDNF in dendrites of the Ts1Cje hippocampus (11). This glutamatergic positive-feedback loop may explain why hippocampal Ts1Cje synapses lose their sensitivity to further increases in BDNF-mediated activity (; data herein) and attain a saturated state that impairs the modulation of synaptic plasticity.

Possible Homo sapiens genes, matched automatically to the figure's text: BDNF, PLG, FYN, EIF4E, MTOR, DSCAM, ARC, LIMK1, HOMER2
